Organism: Pseudomonas aeruginosa PAO1
Location: Cytoplasmic Membrane
General function: transport
Specific function: transporter activity, hydrolase activity, ATP binding, ATPase activity

Protein: probable ATP-binding component of ABC transporter (PA3447)